Relations of Homo sapiens formate in HumanCyc, through Pathway Commons
The pairs below are inferred automatically from reactions and complexes. Any citations are for those, not for the pair itself.

formate is produced from 4-Imidazolone-5-propanoate(1-); Formylisoglutamine; hydrogen donor.